Relations of Homo sapiens DRD5 in Comparative Toxicogenomics Database, through Pathway Commons

DRD5 is affected by Resveratrol [PMID 23557933]; S-(1,2-dichlorovinyl)-L-cysteine [PMID 35811015]; aflatoxin B1 [PMID 22100608, 28458013]; benzo[a]pyrene [PMID 27901495]; bis(2-ethylhexyl) phthalate [PMID 31163220]; butanal [PMID 26079696]; cadmium atom [PMID 24376830]; cobalt dichloride [PMID 19376846]; copper(II) sulfate [PMID 19549813]; leflunomide [PMID 28988120]; lipopolysaccharide [PMID 35811015]; perfluorohexanesulfonic acid [PMID 25812627]; perfluorononanoic acid [PMID 25812627]; perfluorooctanoic acid [PMID 25812627]; raloxifene hydrochloride [PMID 19429434]; sarin [PMID 19522546]; silicon dioxide [PMID 23806026]; tamoxifen [PMID 14699072, 19429434]; theophylline [PMID 18951874]; valproic acid [PMID 29154799, 34742744].